Ortholog: homeobox protein TGIF2L
KEGG ortholog K19554
Symbol: TGIF2L, TGIFL

Genes in model organisms
Homo sapiens (human): TGIF2LX, TGIF2LY
Mus musculus (house mouse): Tgif2lx2, Tgif2lx1
